# phosphoribosylamine--glycine ligase / phosphoribosylglycinamide formyltransferase / phosphoribosylformylglycinamidine cyclo-ligase
KEGG ortholog K11787
Symbol: GART
EC: 6.3.4.13, 2.1.2.2, 6.3.3.1

## Reactions catalysed
ATP + 5-Phosphoribosylamine + Glycine <=> ADP + Orthophosphate + 5'-Phosphoribosylglycinamide (R04144)
ATP + 2-(Formamido)-N1-(5'-phosphoribosyl)acetamidine <=> ADP + Orthophosphate + Aminoimidazole ribotide (R04208)
10-Formyltetrahydrofolate + 5'-Phosphoribosylglycinamide <=> Tetrahydrofolate + 5'-Phosphoribosyl-N-formylglycinamide (R04325)
5'-Phosphoribosylglycinamide + 5,10-Methenyltetrahydrofolate + H2O <=> 5'-Phosphoribosyl-N-formylglycinamide + Tetrahydrofolate (R04326)

## Pathways
Purine metabolism (map00230)
One carbon pool by folate (map00670)
Metabolic pathways (map01100)
Biosynthesis of secondary metabolites (map01110)
Antifolate resistance (map01523)

## Modules
De novo purine biosynthesis, PRPP + glutamine => IMP (M00048)

## Functional classification
Enzymes > 2. Transferases > 2.1  Transferring one-carbon groups > 2.1.2  Hydroxymethyl-, formyl- and related transferases > 2.1.2.2  phosphoribosylglycinamide formyltransferase 1
Enzymes > 6. Ligases > 6.3  Forming carbon-nitrogen bonds > 6.3.3  Cyclo-ligases > 6.3.3.1  phosphoribosylformylglycinamidine cyclo-ligase
Enzymes > 6. Ligases > 6.3  Forming carbon-nitrogen bonds > 6.3.4  Other carbon-nitrogen ligases > 6.3.4.13  phosphoribosylamine---glycine ligase

## Genes in model organisms
Homo sapiens (human): GART
Mus musculus (house mouse): Gart
Drosophila melanogaster (fruit fly): Gart
Caenorhabditis elegans (nematode): F38B6.4
Rattus norvegicus (rat): Gart
Danio rerio (zebrafish): gart

## Cross-references
GO: 0004637 0004644 0004641

## References
Schild D et al. Cloning of three human multifunctional de novo purine biosynthetic genes by functional complementation of yeast mutations. Proc Natl Acad Sci U S A 87:2916-20 (1990) PMID:2183217
